Pathway figure: Mechanism of antigen-targeting by cytokine-NAg vaccines
Paper: Cytokine-Neuroantigen Fusion Proteins as a New Class of Tolerogenic, Therapeutic Vaccines for Treatment of Inflammatory Demyelinating Disease in Rodent Models of Multiple Sclerosis. Mark D. Mannie, et al. Front Immunol. 2012;3:255. PMC3422719, F5

Caption: Mechanism of antigen-targeting by cytokine-NAg vaccines. The following sequence of events is postulated to mediate the conditioning and targeting activities of cytokine-NAg vaccines. First, the cytokine domain of the vaccine binds to APC subsets that bear the respective cytokine receptor. Engagement of the cytokine receptor on the APC triggers a shift from costimulatory activity to a counter-regulatory or tolerogenic co-inhibitory activity. Engagement of the cytokine receptor also targets the covalently attached NAg domain to the APC. Ingestion of cytokine receptor/vaccine complexes into the endosomal compartment introduces the NAg domain in high concentrations to the MHCII-antigen processing pathway. Processing of the vaccine liberates the NAg domain for loading onto nascent MHCII glycoproteins. By this mechanism, APC that are conditioned by the cytokine domain in turn present high concentrations of NAg domain on MHCII glycoproteins. Tolerogenic presentation of the NAg is postulated to induce regulatory elements and blunt the encephalitogenic immune response.
